Organism: Helicobacter hepaticus (strain ATCC 51449 / 3B1)

Member: Hydrogenase maturation factor HypC, gene hypC (HH_0324), UniProt Q7VJB9
  Function: Involved in the maturation of [NiFe] hydrogenases. Involved in the biosynthesis of the Fe(CN)(2)CO cofactor.
  Evidence for the pathway: by similarity

Pathway: [NiFe] hydrogenase maturation (protein modification) in Helicobacter hepaticus (strain ATCC 51449 / 3B1).
